Organism: Staphylococcus aureus (strain NCTC 8325 / PS 47)

Sub-pathway: deamido-NAD(+) from nicotinate D-ribonucleotide
Step 1 of 1: Probable nicotinate-nucleotide adenylyltransferase, gene nadD (SAOUHSC_01697), UniProt Q2FXY3, EC 2.7.7.18
  nicotinate beta-D-ribonucleotide + ATP + H(+) = deamido-NAD(+) + diphosphate [RHEA:22860]
  Function: Catalyzes the reversible adenylation of nicotinate mononucleotide (NaMN) to nicotinic acid adenine dinucleotide (NaAD).
  Evidence for the pathway: by sequence model

Sub-pathway: NAD(+) from deamido-NAD(+) (ammonia route)
Step 1 of 1: NH(3)-dependent NAD(+) synthetase, gene nadE (SAOUHSC_02132), UniProt Q2G236, EC 6.3.1.5
  deamido-NAD(+) + NH4(+) + ATP = AMP + diphosphate + NAD(+) + H(+) [RHEA:21188]
  Function: Catalyzes the ATP-dependent amidation of deamido-NAD to form NAD. Uses ammonia as a nitrogen source.
  Evidence for the pathway: by sequence model

Pathway: NAD(+) biosynthesis (cofactor biosynthesis) in Staphylococcus aureus (strain NCTC 8325 / PS 47).
